Caption: The compartmentalized biosynthesis of 1 and the β‐oxidation‐like pathway engineering for enhancing the production of 1 in Pb864. The purple arrow: overexpression of PbPex337; the bold dark green arrow: overexpression of MpaB’; the bold blue and bold red arrows: overexpression of PbACOX323. The red arrow: the metabolic pathway for ∆ 2 double bond intermediate; the blue arrow: the metabolic pathway for intermediate with ∆ 2,∆ 4 conjugated double bonds system
Paper: Enhancing the β‐Oxidation‐Like Pathway for the Optimal Production of the Immunosuppressant Mycophenolic Acid. Baoqiang Fan, et al. Adv Sci (Weinh). 2025 Nov;12(41). PMC12591190, F5
Pathway figure: Compartmentalized biosynthesis of 1 and the B‐oxidation‐like pathway engineering for enhancing the production of 1 in Pb864
